EC 2.8.2.1: aryl sulfotransferase (BRENDA) (part 8 of 10)
Cofactors in Rattus norvegicus: adenosine 3',5'-bisphosphate (1 mol of, tightly bound to the alpha-enzyme form, but not to the beta-enzyme form) [Yang 1996]; 3'-phosphoadenylyl sulfate (the overall physiological reaction is a transfer of the sulfate group between 2-naphthol and 4-nitrophenol with the intermediate formation of 3'-phosphoadenylyl sulfate from adenosine 3',5'-bisphosphate) [Yang 1998]; adenosine 3',5'-bisphosphate (the overall physiological reaction is a transfer of the sulfate group between 2-naphthol and 4-nitrophenol with the intermediate formation of 3'-phosphoadenylyl sulfate from adenosine 3',5'-bisphosphate) [Yang 1998]; 3'-phosphoadenylyl sulfate (binds tightly to the enzyme) [Lin 2000]; adenosine 3',5'-bisphosphate (binds tightly to the enzyme) [Lin 2000]
Metals and ions in Rattus norvegicus: KCl (50 mM, 60% inhibition of isoenzyme A, slight activation of isoenzyme B, aryl sulfotransferase I and II are activated appreciably in the presence of 0.5 M KCl or NaCl) [Sekura 1981]; NaCl (aryl sulfotransferase I and II are activated appreciably in the presence of 0.5 M NaCl or KCl) [Sekura 1981]
Activators (+) in Rattus norvegicus: GSH (increases activity) [Sekura 1979]; adenosine 3',5'-bisphosphate (the beta-enzyme form shows a hyperbolic dependence on adenosine 3',5'-bisphosphate concentration, whereas the alpha-enzyme form is not stimulated) [Yang 1996]; aryl sulfotransferase IV, oxidation causes an increase in sulfation of 4-nitrophenol and a shift of pH-optimum at physiological pH [Marshall 2000]; estradiol, in constant application, leads to increased SULT1A1 levels in the striatum of rats, correlation of estradiol and SULT1A1 levels, other brain regions like cortex, cerebellum, and hippocampus, are less sensitive [Stakhiv 2006]; adenosine 3',5'-bisphosphate [Purchartova 2013]; Diamide (i.e. 1,1'-azobis(N,N-dimethylformamide), diamide significantly increases the sulfation of 7-hydroxycoumarin at an optimal concentration of 0.005 mM) [Dammanahalli 2012]; tert-butyl hydroperoxide (tert-butyl hydroperoxide significantly increases the sulfation of 7-hydroxycoumarin at an optimal concentration of 0.01 mM) [Dammanahalli 2012]
Inhibitors (-) in Rattus norvegicus: 2,6-Dichloro-4-nitrophenol [Sekura 1981, Baranczyk-Kuzma 1981]; Pentachlorophenol [Sekura 1981]; adenosine 3',5'-bisphosphate [Sekura 1979]; ADP (isoenzyme I) [Sekura 1979]; ATP (isoenzyme I) [Sekura 1979]; Cibacron blue (isozyme I) [Sekura 1979]; 2,6-Dichloro-4-nitrophenol (competitive to 4-nitrophenol, 0.01 mM: 15% inhibition with substrate 4-nitrophenol, 78% inhibition with substrate dopamine) [Seah 1994]; 4-nitrophenol (sulfation of 2,6-dichloro-4-nitrophenol or dopamine, competitive) [Seah 1994]; (+)-(R)-2-methyl-1-phenyl-1-propanol (competitive to 1-naphthalene methanol) [Rao 1991]; (+)-(S)-1,2,3,4-Tetrahydro-1-naphthol (competitive to 1-naphthalene methanol) [Rao 1991]; 4-nitrophenol (at high concentration) [Baranczyk-Kuzma 1981]; 3,4-dihydroxymandelic acid [Pennings 1976]; 3,4-dihydroxyphenylacetic acid [Pennings 1976]; 3,4-dihydroxyphenylethyleneglycol [Pennings 1976]; 3-Methoxy-4-hydroxyphenethanol [Pennings 1976]; 3-methoxy-4-hydroxyphenylacetic acid [Pennings 1976]; 3-methoxy-4-hydroxyphenylethyleneglycol [Pennings 1976]; no inhibition by adrenaline [Pennings 1976]; 3,3',5-triiodo-L-thyronine (substrate inhibition at 0.25 mM) [Sakakibara 1995]; 2,6-Dichloro-4-nitrophenol (strong) [Duffel 2001]; Pentachlorophenol (strong) [Duffel 2001]; Cremophor EL (Ki of 3.24 mg/ml at pH 6.2 and 38°C) [Ro 2014]; Cremophor ELP [Ro 2014]; Cremophor RH40 [Ro 2014]; Cremophor RH60 [Ro 2014]; not significantly inhibited by Lutrol F68, polyvinylpyrrolidone K-30, PEG 4000, and PEG 6000 [Ro 2014]; sodium lauryl sulfate (Ki of 0.22 mg/ml at pH 6.2 and 38°C) [Ro 2014]; Tween 20 [Ro 2014]; Tween 80 (Ki of 6.43 mg/ml at pH 6.2 and 38°C) [Ro 2014]
KM in Rattus norvegicus: 0.0065 mM for 3'-phosphoadenylylsulfate (with 2-naphthol, isoenzyme I, pH 6.5, 37°C) [Sekura 1979]; 0.012 mM for 3'-phosphoadenylylsulfate (with 2-naphthol, isoenzyme II, pH 6.5, 37°C) [Sekura 1979]; 0.06 mM for 2-naphthol (isoenzyme I, pH 6.5, 37°C) [Sekura 1979]; 0.07 mM for 3-hydroxyindole (isoenzyme II, pH 6.5, 37°C) [Sekura 1979]; 0.08 mM for 3-hydroxyindole (isoenzyme I, pH 6.5, 37°C) [Sekura 1979]; 0.09 mM for 2-naphthol (isoenzyme II, pH 6.5, 37°C) [Sekura 1979]; 0.12 mM for 3-chlorophenol (isoenzyme I, pH 6.5, 37°C) [Sekura 1979]; 0.15 mM for 2-chlorophenol (isoenzyme I, pH 6.5, 37°C) [Sekura 1979]; 0.16 mM for 3-chlorophenol (isoenzyme II, pH 6.5, 37°C) [Sekura 1979]; 0.18 mM for 4-Hydroxybiphenyl (isoenzyme I, pH 6.5, 37°C) [Sekura 1979]; 0.25 mM for 4-Hydroxybiphenyl (isoenzyme II, pH 6.5, 37°C) [Sekura 1979]; 0.29 mM for 5-hydroxyindole (isoenzyme I, pH 6.5, 37°C) [Sekura 1979]; 0.3 mM for 5-hydroxyindole (isoenzyme II, pH 6.5, 37°C) [Sekura 1979]; 0.44 mM for 3-Nitrophenol (isoenzyme II, pH 6.5, 37°C) [Sekura 1979]; 0.53 mM for 5-hydroxytryptamine (isoenzyme II, pH 6.5, 37°C) [Sekura 1979]; 0.6 mM for hydroquinone (isoenzyme II, pH 6.5, 37°C) [Sekura 1979]; 1 mM for 3-Nitrophenol (isoenzyme I, pH 6.5, 37°C) [Sekura 1979]; 1.2 mM for 4-Chlorophenol (isoenzyme II, pH 6.5, 37°C) [Sekura 1979]; 1.4 mM for 3-methylphenol (isoenzyme II, pH 6.5, 37°C) [Sekura 1979]; 1.5 mM for 4-Chlorophenol (isoenzyme I, pH 6.5, 37°C) [Sekura 1979]; 1.6 mM for 4-nitrophenol (isoenzyme I, pH 6.5, 37°C) [Sekura 1979]; 1.6 mM for 5-hydroxytryptamine (isoenzyme I, pH 6.5, 37°C) [Sekura 1979]; 1.6 mM for 4-acetamidophenol (isoenzyme II, pH 6.5, 37°C) [Sekura 1979]; 1.8 mM for phenol (isoenzyme I, pH 6.5, 37°C) [Sekura 1979]; 1.8 mM for hydroquinone (isoenzyme I, pH 6.5, 37°C) [Sekura 1979]; 2.1 mM for 4-acetamidophenol (isoenzyme I, pH 6.5, 37°C) [Sekura 1979]; 2.2 mM for 4-Methylphenol (isoenzyme II, pH 6.5, 37°C) [Sekura 1979]; 2.5 mM for 4-nitrophenol (isoenzyme II, pH 6.5, 37°C) [Sekura 1979]; 2.6 mM for phenol (isoenzyme II, pH 6.5, 37°C) [Sekura 1979]; 2.9 mM for 4-Methylphenol (isoenzyme I, pH 6.5, 37°C) [Sekura 1979]; 4.2 mM for 4-methoxyphenol (isoenzyme I, pH 6.5, 37°C) [Sekura 1979]; 6.5 mM for 4-methoxyphenol (isoenzyme II, pH 6.5, 37°C) [Sekura 1979]; 0.01 mM for dihydroxyphenylacetic acid (pH 5.8, 37°C) [Foldes 1973]; 0.014 mM for homovanillic acid (pH 5.8, 37°C) [Foldes 1973]; 0.017 mM for 3,4-dihydroxyphenylglycol (pH 6.0, 37°C) [Foldes 1973]
KM in Rattus norvegicus: 0.018 mM for 3-methoxy-4-hydroxyphenylglycol (pH 6.4, 37°C) [Foldes 1973]; 0.02 mM for dopamine (pH 9.0, 37°C) [Foldes 1973]; 0.04 mM for phenol (pH 5.8, 37°C) [Foldes 1973]; 0.1 mM for vanillylmandelic acid (pH 6.2, 37°C) [Foldes 1973]; 0.1 mM for norepinephrine (pH 9.0, 37°C) [Foldes 1973]; 0.24 mM for dopamine (pH 9.3, 37°C) [Sakakibara 1995]; 0.76 mM for L-3,4-dihydroxyphenylalanine (pH 9.3, 37°C) [Sakakibara 1995]; 3.44 mM for D-3,4-dihydroxyphenylalanine (pH 9.3, 37°C) [Sakakibara 1995]; 30.9 mM for 4-nitrophenol (pH 9.3, 37°C) [Sakakibara 1995]; ping-pong kinetics [Marshall 2000]; kinetics [Lin 2000, Duffel 2001]; 0.0004 mM for adenosine 3',5'-bisphosphate (pH 7.0, 25°C) [Lin 2000]; 0.0023 mM for adenosine 2',3'-cyclic phosphate 5'-phosphate (pH 7.0, 25°C) [Lin 2000]; 0.067 mM for adenosine 2',5'-bisphosphate (pH 7.0, 25°C) [Lin 2000]; 4.3 mM for adenosine 5'-monophosphate (pH 7.0, 25°C) [Lin 2000]; 0.0038 mM for 4-nitrophenol (pH 7.4, 37°C) [Honma 2001]; 0.0038 mM for 4-nitrophenol (ST1A1) [Honma 2001]; 0.03 mM for 6-hydroxymelatonin (pH 7.4, 37°C) [Honma 2001]; 0.03 mM for 6-hydroxymelatonin (ST1A1) [Honma 2001]; 0.13 mM for dopamine (pH 7.4, 37°C) [Honma 2001]; 0.13 mM for dopamine (ST1A1) [Honma 2001]
kcat in Rattus norvegicus: 0.113 s-1 for phenol (isoenzyme I) [Sekura 1981, Sekura 1979]; 0.122 s-1 for phenol (isoenzyme II) [Sekura 1981, Sekura 1979]; 0.667 s-1 for 4-Chlorophenol (isoenzyme II) [Sekura 1981]; 0.783 s-1 for 2-naphthol (isoenzyme I) [Sekura 1981, Sekura 1979]; 0.8 s-1 for 4-Chlorophenol (isoenzyme I) [Sekura 1981]; 0.9 s-1 for 2-naphthol (isoenzyme II) [Sekura 1981, Sekura 1979]; 1.55 s-1 for 4-methoxyphenol (isoenzyme I) [Sekura 1981, Sekura 1979]; 2 s-1 for 4-methoxyphenol (isoenzyme II) [Sekura 1981, Sekura 1979]; 0.01 s-1 for 5-hydroxytryptamine (isoenzyme II) [Sekura 1979]; 0.025 s-1 for 5-hydroxytryptamine (isoenzyme I) [Sekura 1979]; 0.6 s-1 for 5-hydroxyindole (isoenzyme II) [Sekura 1979]; 0.65 s-1 for 3-hydroxyindole [Sekura 1979]; 0.65 s-1 for 5-hydroxyindole (isoenzyme I) [Sekura 1979]; 0.733 s-1 for 2-chlorophenol (isoenzyme I) [Sekura 1979]; 0.733 s-1 for 3-hydroxyindole (isoenzyme I) [Sekura 1979]
Specific activity in Rattus norvegicus: 0.25 µmol/min/mg (arylsulfotransferase I) [Sekura 1981]; 0.282 µmol/min/mg (arylsulfotransferase II) [Sekura 1981]; 0.282 µmol/min/mg [Sekura 1979]; 0.0022 µmol/min/mg (purified enzyme) [Sakakibara 1995]; activity with diverse substrates, overview [Honma 2001]; 0.0117-0.0125 µmol/min/mg (SULT1A1, untreated male and female rat striata) [Stakhiv 2006]; 0.0199-0.0239 µmol/min/mg (SULT1A1, estradiol-treated male and female rat striata) [Stakhiv 2006]
Localisation in Rattus norvegicus: cytosol [Seah 1994, Sakakibara 1995, Duffel 2001, Ro 2014]; cytosol (aryl sulfotransferase IV) [Marshall 2000]; cytoplasm [Purchartova 2013]
Source tissue in Rattus norvegicus: liver [Sekura 1981, Sekura 1979, Seah 1994, Rao 1991, Sakakibara 1995, Duffel 2001, Purchartova 2013, Dammanahalli 2012, Ro 2014, Purchartova 2015]; brain [Baranczyk-Kuzma 1981, Pennings 1976, Foldes 1973, Asai 2019]; liver (aryl sulfotransferase IV) [Marshall 2000, Duffel 2001]; intestine (activity is very low in comparison to activity in rat liver. In most cases the activities are present throughout the entire intestine and not restricted to a particular portion of this organ) [Sohlenius-Sternbeck 2004]; brain (SULT1A1, mainly striatum, lower contents in cortex, hippocampus, and cerebellum) [Stakhiv 2006]; brain cortex (SULT1A1) [Stakhiv 2006]; cerebellum (SULT1A1) [Stakhiv 2006]; hippocampus (SULT1A1) [Stakhiv 2006]; neuron (SULT1A1) [Stakhiv 2006]; striatum (SULT1A1) [Stakhiv 2006]; medulla oblongata (all SULT1 isoforms are detected in the medulla oblongata and thalamus. Constitutive mRNA expression of SULT1A1 is detected in all eight brain regions. Isoform SULT2B1b mRNA expression level in the medulla oblongata is 1.7fold higher than that in the liver) [Asai 2019]; thalamus (all SULT1 isoforms are detected in the medulla oblongata and thalamus) [Asai 2019]
Subunits in Rattus norvegicus: dimer (2 * 64000, arylsulfotransferase I or II) [Sekura 1981]; dimer (2 * 33500, arylsulfotransferase III, SDS-PAGE) [Sekura 1981]; dimer (2 * 35000, SDS-PAGE) [Sekura 1979]; alpha- and beta-enzyme forms assemble through different folding processes [Yang 1998]; x * 33000, SDS-PAGE [Purchartova 2013]
Molecular weight in Rattus norvegicus: 33500 Da (2 * 33500, arylsulfotransferase III, SDS-PAGE) [Sekura 1981]; 61000 Da (arylsulfotransferase III, gel filtration) [Sekura 1981]; 64000 Da (arylsulfotransferase I or II, gel filtration) [Sekura 1981]; 35000 Da (2 * 35000, SDS-PAGE) [Sekura 1979]; 64000-65000 Da (gel filtration) [Sekura 1979]; 68000 Da (gel filtration) [Baranczyk-Kuzma 1981]; 34000 Da (gel filtration) [Sakakibara 1995]; 33000 Da (x * 33000, SDS-PAGE) [Purchartova 2013]
pH optimum in Rattus norvegicus: 5.5 (with substrate 2-naphthol, aryl sulfotransferase I and II) [Sekura 1981]; 6.5 (with substrate 2-naphthol, aryl sulfotransferase II) [Sekura 1981]; 6.5 (with substrate 4-nitrophenol) [Sekura 1979]; 6.5 (with substrate 2-naphthol, a second optimum at pH 9.5) [Sekura 1979]; 9.5 (substrate 2-naphthol, second optimum at pH 6.5) [Sekura 1979]; 5.6 [Baranczyk-Kuzma 1981]; 5.8 [Foldes 1973]; 6 (with substrate 3,4-dihydroxyphenylglycol) [Foldes 1973]; 6.2 (with substrate vanillylmandelic acid) [Foldes 1973]; 6.4 (with substrate 3-methoxy-4-hydroxyphenylglycol) [Foldes 1973]; 9 (with substrate dopamine or norepinephrine) [Foldes 1973]; 9.3 [Sakakibara 1995]; 7 (assay at) [Yang 1996, Yang 1998, Lin 2000]; aryl sulfotransferase IV, oxidation causes an increase in sulfation of 4-nitrophenol and a shift of pH-optimum at physiological pH [Marshall 2000]; 5.5 (with substrate 4-nitrophenol, aryl sulfotransferase IV) [Marshall 2000]; 7.4 (assay at) [Honma 2001]; assay conditions for several enzyme forms with different substrates [Duffel 2001]; 7 [Purchartova 2015]
pH range in Rattus norvegicus: aryl sulfotransferase IV is ineffective at physiological pH [Marshall 2000]
Temperature optimum in Rattus norvegicus: 37 °C (assay at) [Sekura 1981, Sekura 1979, Foldes 1973, Sakakibara 1995, Honma 2001]; 25 °C (assay at) [Marshall 2000, Lin 2000]; 37 °C [Purchartova 2015]
pH stability in Rattus norvegicus: 6 (4°C, 82 h, 60% loss of activity) [Foldes 1973]; 8 (4°C, 82 h, 80% loss of activity) [Foldes 1973]
Stability in Rattus norvegicus: transferase II is unstable to isoelectric focusing [Sekura 1981]; glycerol reduces activity [Sekura 1979]; sucrose and 2-mercaptoethanol stabilize during purification [Sekura 1979]
Storage in Rattus norvegicus: -80°C, transferase III may deteriorate at any stage of purification [Sekura 1981]; 4°C, sodium phosphate, pH 7.0, 0.25 M sucrose, 5 mM 2-mercaptoethanol, 3 mM NaN3, protein concentration 0.5-1 mg/ml, transferase I, II lose about 5% of their activity per week [Sekura 1981]; -80°C, storage over night, 10%, transferase I, and 35%, transferase II, loss of activity [Sekura 1979]; 4°C, stable for at least 2 months [Sekura 1979]; -20°C, 7 days, 20% loss of activity of partially purified enzyme [Foldes 1973]; -20°C, 50 mM potassium phosphate buffer, 150 mM KCl, 300 mM imidazole, pH7.5, 4 days, 50% loss of activity [Purchartova 2013]; 37°C, 50 mM potassium phosphate buffer, 150 mM KCl, 300 mM imidazole, pH7.5, 6 h, complete loss of activity [Purchartova 2013]; 4°C, 50 mM potassium phosphate buffer, 150 mM KCl, 300 mM imidazole, pH7.5, 1 day, 50% loss of activity [Purchartova 2013]
Oxidation stability in Rattus norvegicus: aryl sulfotransferase IV is sensitive to oxidation, which causes an increase in sulfation of 4-nitrophenol, but also a shift of pH-optimum at physiological pH [Marshall 2000, Duffel 2001]
Organic solvents in Rattus norvegicus: Glycerol (the addition of 10% glycerol (v/v) can double the storage stability of the enzyme) [Purchartova 2013]
Cloning in Rattus norvegicus: DNA and amino acid sequence determination and analysis, transient expression of Dopa/tyrosine sulfotransferase in COS-7 cells and Escherichia coli XL1-Blue [Sakakibara 1995]; overexpression of alpha- and beta-enzyme form in Escherichia coli, at high expression levels, the beta-enzyme form becomes the majority, while the alpha-enzyme form increases only slightly compared to low level expression [Yang 1998]; expression in Escherichia coli M15 as His-tagged protein [Honma 2001]; SULT1A1 from brain, expression in Escherichia coli strain BL21(DE3) [Stakhiv 2006]; expressed in Escherichia coli BL21(DE3) cells [Purchartova 2013, Dammanahalli 2012]; expressed in Escherichia coli BL21(DE3)Gold cells [Purchartova 2015]
Purification in Rattus norvegicus: arylsulfotransferase I, II, III [Sekura 1981]; isoenzyme I and II [Sekura 1979]; 30fold from brain [Foldes 1973]; 764fold, to homogeneity [Sakakibara 1995]; recombinant SULT1A1 from Escherichia coli strain BL21(DE3) cytosol by ammonium sulfate fractionation, anion exchange and adenosine 3',5'-bisphosphate affinity chromatography [Stakhiv 2006]; Ni2+NTA agarose column chromatography and Superdex 200 gel filtration [Purchartova 2013]; PAP-agarose affinity chromatography [Dammanahalli 2012]
Renaturation in Rattus norvegicus: the alpha-enzyme form renatures in presence of adenosine 3',5'-bisphosphate, while the beta-enzyme form renature only in absence of adenosine 3',5'-bisphosphate [Yang 1998]
Names used in Rattus norvegicus: SULT [Sakakibara 1995, Duffel 2001]; ST [Honma 2001, Duffel 2001]; phenol sulfotransferase 1A1 [Stakhiv 2006]; SULT1A1 [Stakhiv 2006, Dammanahalli 2012]; aryl sulfotransferase IV [Purchartova 2013]; ASTIV [Purchartova 2013]; sulfotransferase 1A1 [Dammanahalli 2012]; aryl SULT [Ro 2014]

Protein in Mus musculus: ST1a4; Balb/c mice [Honma 2001]; Sult1d1 (Q3UZZ6), Sult1c1 (Q80VR3), Sult1b1 (Q9QWG7) (ST1a4; Sult1d1 (Q3UZZ6): SULT-N or St1d1; Sult1c1 (Q80VR3): ST1c4; Sult1b1 (Q9QWG7): SULT1B1) [Duffel 2001]; studied in [Teramoto 2009a, Teramoto 2009b]; Sult1b1 (Q9QWG7) [Senggunprai 2009]
Reaction and mechanism in Mus musculus: 3'-phosphoadenylyl sulfate + a phenol = adenosine 3',5'-bisphosphate + an aryl sulfate (mechanism) [Duffel 2001]
Natural substrates and products in Mus musculus: 3'-phosphoadenylyl sulfate + 1-naphthol -> adenosine 3',5'-bisphosphate + 1-naphthyl sulfate [Senggunprai 2009]; 3'-phosphoadenylyl sulfate + 3,4-dihydroxyphenylacetic acid -> adenosine 3',5'-bisphosphate + ? [Senggunprai 2009]; 3'-phosphoadenylyl sulfate + 4-nitrophenol -> adenosine 3',5'-bisphosphate + 4-nitrophenyl sulfate [Senggunprai 2009]; 3'-phosphoadenylyl sulfate + beta-estradiol -> adenosine 3',5'-bisphosphate + beta-estradiol 3-sulfate [Senggunprai 2009]; 3'-phosphoadenylyl sulfate + dehydroepiandrosterone -> adenosine 3',5'-bisphosphate + ? [Senggunprai 2009]; 3'-phosphoadenylyl sulfate + desipramine -> adenosine 3',5'-bisphosphate + ? [Senggunprai 2009]; 3'-phosphoadenylyl sulfate + L-triiodothyronine -> adenosine 3',5'-bisphosphate + ? [Senggunprai 2009]; 3'-phosphoadenylyl sulfate + xanthurenic acid -> adenosine 3',5'-bisphosphate + ? [Senggunprai 2009]
Substrates and products in Mus musculus: 3'-phosphoadenylyl sulfate + a phenol -> adenosine 3',5'-bisphosphate + an aryl sulfate [Honma 2001]; 3'-phosphoadenylylsulfate + 2-amino-4'-hydroxy-1-methyl-6-phenylimidazo[4,5-b]pyridine -> adenosine 3',5'-bisphosphate + ? (ST1a4) [Honma 2001]; 3'-phosphoadenylylsulfate + 3,4-dihydroxyphenylacetate -> adenosine 3',5'-bisphosphate + ? (ST1a4) [Honma 2001]; 3'-phosphoadenylylsulfate + 3-hydroxybenzo[a]pyrene -> adenosine 3',5'-bisphosphate + benzo[a]pyrene 3-sulfate (ST1a4) [Honma 2001]; 3'-phosphoadenylylsulfate + 4-hydroxy-3-methoxyphenylglycol -> adenosine 3',5'-bisphosphate + ? (ST1a4) [Honma 2001]; 3'-phosphoadenylylsulfate + 4-methylumbelliferone -> adenosine 3',5'-bisphosphate + ? (ST1a4) [Honma 2001]; 3'-phosphoadenylylsulfate + 4-nitrophenol -> adenosine 3',5'-bisphosphate + 4-nitrophenyl sulfate (ST1a4) [Honma 2001, Duffel 2001]; 3'-phosphoadenylylsulfate + 5,7-dihydroxyflavanone -> adenosine 3',5'-bisphosphate + ? (ST1a4) [Honma 2001]; 3'-phosphoadenylylsulfate + 5-(hydroxyphenyl)-5-(p-tolyl)-hydantoin -> adenosine 3',5'-bisphosphate + ? (ST1a4) [Honma 2001]; 3'-phosphoadenylylsulfate + 5-hydroxyindole -> adenosine 3',5'-bisphosphate + 5-indoxyl sulfate (ST1a4) [Honma 2001]; 3'-phosphoadenylylsulfate + 5-hydroxytryptophol -> adenosine 3',5'-bisphosphate + ? (ST1a4) [Honma 2001]; 3'-phosphoadenylylsulfate + 6-hydroxymelatonin -> adenosine 3',5'-bisphosphate + melatonin 6-sulfate (ST1a4) [Honma 2001, Duffel 2001]; 3'-phosphoadenylylsulfate + beta-estradiol -> adenosine 3',5'-bisphosphate + ? (ST1a4) [Honma 2001]; 3'-phosphoadenylylsulfate + dopamine -> adenosine 3',5'-bisphosphate + ? (ST1a4) [Honma 2001]; 3'-phosphoadenylylsulfate + epinephrine -> adenosine 3',5'-bisphosphate + epinephrine sulfate (ST1a4) [Honma 2001]; 3'-phosphoadenylylsulfate + harmol -> adenosine 3',5'-bisphosphate + harmol sulfate (ST1a4) [Honma 2001, Duffel 2001]; 3'-phosphoadenylylsulfate + minoxidil -> adenosine 3',5'-bisphosphate + minoxidil sulfate (ST1a4) [Honma 2001, Duffel 2001]; 3'-phosphoadenylylsulfate + naringenin -> adenosine 3',5'-bisphosphate + ? (ST1a4) [Honma 2001]; 3'-phosphoadenylylsulfate + norepinephrine -> adenosine 3',5'-bisphosphate + norepinephrine sulfate (ST1a4) [Honma 2001]; 3'-phosphoadenylylsulfate + normetanephrine -> adenosine 3',5'-bisphosphate + ? (ST1a4) [Honma 2001]; 3'-phosphoadenylylsulfate + phentolamine -> adenosine 3',5'-bisphosphate + phentolamine sulfate (ST1a4) [Honma 2001]; 3'-phosphoadenylylsulfate + sakuranetin -> adenosine 3',5'-bisphosphate + ? (ST1a4) [Honma 2001]
Substrates and products in Mus musculus: 3'-phosphoadenylylsulfate + salicylamide -> adenosine 3',5'-bisphosphate + 2-sulfooxybenzamide (ST1a4) [Honma 2001]; 3'-phosphoadenylylsulfate + serotonin -> adenosine 3',5'-bisphosphate + ? (ST1a4) [Honma 2001]; 3'-phosphoadenylylsulfate + troglitazone -> adenosine 3',5'-bisphosphate + troglitazone sulfate (ST1a4) [Honma 2001]; 3'-phosphoadenylylsulfate + tyramine -> adenosine 3',5'-bisphosphate + tyramine O-sulfate (ST1a4) [Honma 2001]; 3'-phosphoadenylylsulfate + umbelliferone -> adenosine 3',5'-bisphosphate + ? (ST1a4) [Honma 2001]; no activity with 5-hydroxyindole acetic acid [Honma 2001]; 3'-phosphoadenylyl sulfate + a phenol <=> adenosine 3',5'-bisphosphate + an aryl sulfate [Duffel 2001]; 3'-phosphoadenylylsulfate + 2-naphthol -> adenosine 3',5'-bisphosphate + 2-naphthyl sulfate (SULT-N) [Duffel 2001]; 3'-phosphoadenylylsulfate + 2-naphthol -> adenosine 3',5'-bisphosphate + 2-naphthyl sulfate (ST1c4) [Duffel 2001]; 3'-phosphoadenylylsulfate + 2-naphthylamine -> adenosine 3',5'-bisphosphate + ? (SULT-N) [Duffel 2001]; 3'-phosphoadenylylsulfate + 3,3',5-triiodo-L-thyronine -> adenosine 3',5'-bisphosphate + ? (SULT1B1) [Duffel 2001]; 3'-phosphoadenylylsulfate + 3,3',5-triiodo-L-thyronine -> adenosine 3',5'-bisphosphate + ? (SULT-N: no activity) [Duffel 2001]; 3'-phosphoadenylylsulfate + 4-nitrophenol -> adenosine 3',5'-bisphosphate + 4-nitrophenyl sulfate (SULT-N) [Duffel 2001]; 3'-phosphoadenylylsulfate + cinnamyl alcohol -> adenosine 3',5'-bisphosphate + ? (ST1c4) [Duffel 2001]; 3'-phosphoadenylylsulfate + D-3,4-dihydroxyphenylalanine -> adenosine 3',5'-bisphosphate + ? (SULT1B1) [Duffel 2001]; 3'-phosphoadenylylsulfate + D-3,4-dihydroxyphenylalanine -> adenosine 3',5'-bisphosphate + ? (i.e. D-Dopa) [Duffel 2001]; 3'-phosphoadenylylsulfate + D-tyrosine -> adenosine 3',5'-bisphosphate + D-tyrosyl sulfate (SULT1B1: no activity) [Duffel 2001]; 3'-phosphoadenylylsulfate + DL-tyrosine -> adenosine 3',5'-bisphosphate + DL-tyrosyl sulfate (SULT1B1) [Duffel 2001]; 3'-phosphoadenylylsulfate + dopamine -> adenosine 3',5'-bisphosphate + ? (SULT1B1) [Duffel 2001]; 3'-phosphoadenylylsulfate + dopamine -> adenosine 3',5'-bisphosphate + ? (SULT-N) [Duffel 2001]; 3'-phosphoadenylylsulfate + dopamine -> adenosine 3',5'-bisphosphate + ? (ST1a4: no activity) [Duffel 2001]; 3'-phosphoadenylylsulfate + epinephrine -> adenosine 3',5'-bisphosphate + epinephrine sulfate [Duffel 2001]; 3'-phosphoadenylylsulfate + guaiacol -> adenosine 3',5'-bisphosphate + ? (ST1c4) [Duffel 2001]
Substrates and products in Mus musculus: 3'-phosphoadenylylsulfate + L-3,4-dihydroxyphenylalanine -> adenosine 3',5'-bisphosphate + ? (i.e. L-dopa) [Duffel 2001]; 3'-phosphoadenylylsulfate + L-3,4-dihydroxyphenylalanine -> adenosine 3',5'-bisphosphate + ? (SULT1B1) [Duffel 2001]; 3'-phosphoadenylylsulfate + L-3,4-dihydroxyphenylalanine -> adenosine 3',5'-bisphosphate + ? (SULT-N: no activity) [Duffel 2001]; 3'-phosphoadenylylsulfate + L-tyrosine -> adenosine 3',5'-bisphosphate + L-tyrosyl O4-sulfate (SULT1B1: no activity) [Duffel 2001]; 3'-phosphoadenylylsulfate + serotonin -> adenosine 3',5'-bisphosphate + ? [Duffel 2001, Teramoto 2009a]; 3'-phosphoadenylylsulfate + serotonin -> adenosine 3',5'-bisphosphate + ? (SULT-N) [Duffel 2001]; no activity with 3-phenylpropan-1-ol [Duffel 2001]; no activity with dehydroepiandrosterone [Duffel 2001]; different enzyme forms show overlapping substrate specificities, overview [Duffel 2001]; 3'-phosphoadenylylsulfate + 1-naphthol -> adenosine 3',5'-bisphosphate + 1-naphthyl sulfate [Teramoto 2009a]; 3'-phosphoadenylylsulfate + 4-nitrophenol -> adenosine 3',5'-bisphosphate + 4-nitrophenyl sulfate [Teramoto 2009a]; 3'-phosphoadenylylsulfate + dopamine -> adenosine 3',5'-bisphosphate + ? [Teramoto 2009a]; 3'-phosphoadenosine 5'-phosphosulfate + 4-nitrophenol -> adenosine 3',5'-bisphosphate + 4-nitrophenyl sulfate [Teramoto 2009b]
Cofactors in Mus musculus: adenosine 3',5'-bisphosphate [Teramoto 2009a]
Inhibitors (-) in Mus musculus: 2,6-Dichloro-4-nitrophenol (non-specific SULT inhibitor; non-specific SULT inhibitor) [Senggunprai 2009]; 5,7-dichlorokynurenic acid [Senggunprai 2009]; gavestinel (i.e. 4,6-dichloro-3-[(1E)-3-oxo-3-(phenylamino)-1-propenyl]-1H-indole-2-carboxylic acid sodium salt; i.e. 4,6-dichloro-3-[(1E)-3-oxo-3-(phenylamino)-1-propenyl]-1H-indole-2-carboxylic acid sodium salt) [Senggunprai 2009]; Kynurenic acid (exhibits selective inhibitory effects on Sult1b1-mediated sulfation of various compounds with IC50 values in the low micromolar range,) [Senggunprai 2009]; L689,560 (i.e. trans-2-carboxy-5,7-dichloro-4-phenylaminocarboxylamino-1,2,3,4-tetrahydroquinoline; i.e. trans-2-carboxy-5,7-dichloro-4-phenylaminocarboxylamino-1,2,3,4-tetrahydroquinoline) [Senggunprai 2009]; L701,324 (i.e. 7-chloro-4-hydroxy-3(3-phenoxy)phenyl-2(H)-quinolinone; i.e. 7-chloro-4-hydroxy-3(3-phenoxy)phenyl-2(H)-quinolinone) [Senggunprai 2009]; Mefenamic acid [Senggunprai 2009]
IC50 in Mus musculus: 0.00002 mM for 2,6-Dichloro-4-nitrophenol (isoform Sult1a1, using xanthurenic acid as substrate, in 50 mM Tris/HCl buffer, pH 7.4, 1 mM dithiothreitol, 5 mM MgCl2, and 1 mg/ml bovine serum albumin, at 37°C) [Senggunprai 2009]; 0.0004 mM for 2,6-Dichloro-4-nitrophenol (isoform Sult1a1, using 4-nitrophenol as substrate, in 50 mM Tris/HCl buffer, pH 7.4, 1 mM dithiothreitol, 5 mM MgCl2, and 1 mg/ml bovine serum albumin, at 37°C) [Senggunprai 2009]; 0.00072 mM for gavestinel (isoform SULT1B1, using xanthurenic acid as substrate, in 50 mM Tris/HCl buffer, pH 7.4, 1 mM dithiothreitol, 5 mM MgCl2, and 1 mg/ml bovine serum albumin, at 37°C) [Senggunprai 2009]; 0.00092 mM for gavestinel (isoform SULT1B1, using L-triiodothyronine as substrate, in 50 mM Tris/HCl buffer, pH 7.4, 1 mM dithiothreitol, 5 mM MgCl2, and 1 mg/ml bovine serum albumin, at 37°C) [Senggunprai 2009]; 0.003 mM for Kynurenic acid (isoform SULT1B1, using L-triiodothyronine as substrate, in 50 mM Tris/HCl buffer, pH 7.4, 1 mM dithiothreitol, 5 mM MgCl2, and 1 mg/ml bovine serum albumin, at 37°C) [Senggunprai 2009]; 0.0049 mM for Kynurenic acid (isoform SULT1B1, using xanthurenic acid as substrate, in 50 mM Tris/HCl buffer, pH 7.4, 1 mM dithiothreitol, 5 mM MgCl2, and 1 mg/ml bovine serum albumin, at 37°C) [Senggunprai 2009]; 0.005 mM for Mefenamic acid (IC50 above 0.005 mM, isoform SULT1B1, using L-triiodothyronine as substrate, in 50 mM Tris/HCl buffer, pH 7.4, 1 mM dithiothreitol, 5 mM MgCl2, and 1 mg/ml bovine serum albumin, at 37°C) [Senggunprai 2009]; 0.005 mM for Mefenamic acid (IC50 above 0.005 mM, isoform SULT1B1, using xanthurenic acid as substrate, in 50 mM Tris/HCl buffer, pH 7.4, 1 mM dithiothreitol, 5 mM MgCl2, and 1 mg/ml bovine serum albumin, at 37°C) [Senggunprai 2009]; 0.018 mM for 2,6-Dichloro-4-nitrophenol (isoform SULT1B1, using L-triiodothyronine as substrate, in 50 mM Tris/HCl buffer, pH 7.4, 1 mM dithiothreitol, 5 mM MgCl2, and 1 mg/ml bovine serum albumin, at 37°C) [Senggunprai 2009]; 0.0372 mM for 2,6-Dichloro-4-nitrophenol (isoform SULT1B1, using xanthurenic acid as substrate, in 50 mM Tris/HCl buffer, pH 7.4, 1 mM dithiothreitol, 5 mM MgCl2, and 1 mg/ml bovine serum albumin, at 37°C) [Senggunprai 2009]; 0.0696 mM for 5,7-dichlorokynurenic acid (isoform SULT1B1, using L-triiodothyronine as substrate, in 50 mM Tris/HCl buffer, pH 7.4, 1 mM dithiothreitol, 5 mM MgCl2, and 1 mg/ml bovine serum albumin, at 37°C) [Senggunprai 2009]; 0.0986 mM for 5,7-dichlorokynurenic acid (isoform SULT1B1, using xanthurenic acid as substrate, in 50 mM Tris/HCl buffer, pH 7.4, 1 mM dithiothreitol, 5 mM MgCl2, and 1 mg/ml bovine serum albumin, at 37°C) [Senggunprai 2009]
IC50 in Mus musculus: 0.1663 mM for L689,560 (isoform SULT1B1, using L-triiodothyronine as substrate, in 50 mM Tris/HCl buffer, pH 7.4, 1 mM dithiothreitol, 5 mM MgCl2, and 1 mg/ml bovine serum albumin, at 37°C) [Senggunprai 2009]; 0.1796 mM for L689,560 (isoform SULT1B1, using xanthurenic acid as substrate, in 50 mM Tris/HCl buffer, pH 7.4, 1 mM dithiothreitol, 5 mM MgCl2, and 1 mg/ml bovine serum albumin, at 37°C) [Senggunprai 2009]; 0.25 mM for Kynurenic acid (IC50 above 0.25 mM, isoform Sult1a1, using 4-nitrophenol as substrate, in 50 mM Tris/HCl buffer, pH 7.4, 1 mM dithiothreitol, 5 mM MgCl2, and 1 mg/ml bovine serum albumin, at 37°C) [Senggunprai 2009]; 0.25 mM for Kynurenic acid (IC50 above 0.25 mM, isoform Sult1a1, using xanthurenic acid as substrate, in 50 mM Tris/HCl buffer, pH 7.4, 1 mM dithiothreitol, 5 mM MgCl2, and 1 mg/ml bovine serum albumin, at 37°C) [Senggunprai 2009]
KM in Mus musculus: 0.0032 mM for 4-nitrophenol (ST1a4, pH 7.4, 37°C) [Honma 2001]; 0.04 mM for 6-hydroxymelatonin (ST1a4, pH 7.4, 37°C) [Honma 2001]; 0.098 mM for dopamine (ST1a4, pH 7.4, 37°C) [Honma 2001]; kinetics [Duffel 2001]; 0.00035 mM for p-nitrophenol (isoform Sult1a1, in 50 mM Tris/HCl buffer, pH 7.4, 1 mM dithiothreitol, 5 mM MgCl2, and 1 mg/ml bovine serum albumin, at 37°C) [Senggunprai 2009]; 0.00053 mM for xanthurenic acid (isoform SULT1B1, in 50 mM Tris/HCl buffer, pH 7.4, 1 mM dithiothreitol, 5 mM MgCl2, and 1 mg/ml bovine serum albumin, at 37°C) [Senggunprai 2009]; 0.0509 mM for xanthurenic acid (isoform Sult1a1, in 50 mM Tris/HCl buffer, pH 7.4, 1 mM dithiothreitol, 5 mM MgCl2, and 1 mg/ml bovine serum albumin, at 37°C) [Senggunprai 2009]; 0.0529 mM for p-nitrophenol (isoform SULT1B1, in 50 mM Tris/HCl buffer, pH 7.4, 1 mM dithiothreitol, 5 mM MgCl2, and 1 mg/ml bovine serum albumin, at 37°C) [Senggunprai 2009]; 0.0939 mM for L-triiodothyronine (isoform SULT1B1, in 50 mM Tris/HCl buffer, pH 7.4, 1 mM dithiothreitol, 5 mM MgCl2, and 1 mg/ml bovine serum albumin, at 37°C) [Senggunprai 2009]
Specific activity in Mus musculus: activity with diverse substrates, overview [Honma 2001]
Localisation in Mus musculus: cytosol [Teramoto 2009a, Senggunprai 2009]
pH optimum in Mus musculus: 7.4 (assay at) [Honma 2001]
Temperature optimum in Mus musculus: 37 °C (assay at) [Honma 2001]
Crystal structure in Mus musculus: SULT1D1 complexed with 3'-phosphoadenosine-5'-phosphate plus 4-nitrophenol or 3'-phosphoadenosine-5'-phosphate plus 1-naphthol, hanging drop vapor diffusion method, using 16% (w/v) PEG 10000, 10 mM dithiothreitol, and 100 mM Bis-Tris, pH 5.5 [Teramoto 2009a]; SULT1D1 complexed with donor substrate 3''-phosphoadenosine 5''-phosphosulfate and accepter substrate p-nitrophenol, hanging drop vapor diffusion method, using 50 mM Tris-HCl (pH 7.9), 150 mM NaCl, 10 mM dithiothreitol, 16% (w/v) PEG 10000, 100 mM Bis-Tris (pH 5.5), 25% (v/v) glycerol [Teramoto 2009b]
Cloning in Mus musculus: expression in Escherichia coli M15 as His-tagged protein [Honma 2001]; expressed in Escherichia coli BL21(DE3) cells [Senggunprai 2009]
Purification in Mus musculus: Ni-NTA agarose column chromatography [Senggunprai 2009]
Names used in Mus musculus: ST [Honma 2001, Duffel 2001]; sulfotransferase [Teramoto 2009a, Teramoto 2009b]; SULT1D1 [Teramoto 2009a, Teramoto 2009b]; cytosolic sulfotransferase [Senggunprai 2009]; SULT1A1 (isoform) [Senggunprai 2009]; SULT1B1 (isoform) [Senggunprai 2009]

References:
[Sekura 1981] Sekura, R.D.; Duffel, M.W.; Jakoby, W.B. Aryl sulfotransferases (1981), Methods Enzymol., 77, 197-206.
[Sekura 1979] Sekura, R.D.; Jakoby, W.B. Phenol sulfotransferases (1979), J. Biol. Chem., 254, 5658-5663.
[Seah 1994] Seah, V.M.Y.; Wong, K.P. 2,6-Dichloro-4-nitrophenol (DCNP), an alternate-substrate inhibitor of phenolsulfotransferase (1994), Biochem. Pharmacol., 47, 1743-1749.
[Rao 1991] Rao, S.I.; Duffel, M.W. Benzylic alcohols as stereospecific substrates and inhibitors for aryl sulfotransferase (1991), Chirality, 3, 104-111.
[Baranczyk-Kuzma 1981] Baranczyk-Kuzma, A.; Borchardt, R.T.; Schasteen, C.S.; Pinnick, C.L. Phenol sulfotransferases: purification and characterization of the rat brain enzyme (1981), Phenolsulfotransferase, Ment. Health Res. (Sandler, M. , Usdin, E. Eds. ) Macmillan, London, 55-73.
[Pennings 1976] Pennings, E.J.M.; Vrielink, R.; Wolters, W.L.; van Kempen, G.M.J. Inhibition of rat brain phenol sulphotransferase in vitro by noradrenaline and dopamine metabolites (1976), J. Neurochem., 27, 915-920.
[Foldes 1973] Foldes, A.; Meek, J.L. Rat brain phenolsulfotransferase: partial purification and some properties (1973), Biochim. Biophys. Acta, 327, 365-374.
[Sakakibara 1995] Sakakibara, Y.; Takami, Y.; Zwieb, C.; Nakayama, T.; Suiko, M.; Nakamima, H.; Liu, M.C. Purification, characterization, and molecular cloning of a novel rat liver dopa/tyrosine sulfotransferase (1995), J. Biol. Chem., 270, 30470-30478.
[Yang 1996] Yang, Y.S.; Marshall, A.D.; McPhie, P.; Guo, W.X.A.; Xie, X.; Chen, X.; Jakoby, W.B. Two phenol sulfotransferase species from one cDNA: nature of the differences (1996), Protein Expr. Purif., 8, 423-429.
[Yang 1998] Yang, Y.S.; Tsai, S.W.; Lin, E.S. Effects of 3'-phosphoadenosine 5'-phosphate on the activity and folding of phenol sulfotransferase (1998), Chem. Biol. Interact., 109, 129-135.
[Marshall 2000] Marshall, A.D.; McPhie, P.; Jakoby, W.B. Redox control of aryl sulfotransferase specificity (2000), Arch. Biochem. Biophys., 382, 95-104.
[Lin 2000] Lin, E.S.; Yang, Y.S. Nucleotide binding and sulfation catalyzed by phenol sulfotransferase (2000), Biochem. Biophys. Res. Commun., 271, 818-822.
[Honma 2001] Honma, W.; Kamiyama, Y.; Yoshinari, K.; Sasano, H.; Shimada, M.; Nagata, K.; Yamazoe, Y. Enzymatic characterization and interspecies difference of phenol sulfotransferases, ST1A forms (2001), Drug Metab. Dispos., 29, 274-281.
[Duffel 2001] Duffel, M.W.; Marshall, A.D.; McPhie, P.; Sharma, V.; Jakoby, W.B. Enzymatic aspects of the phenol (aryl) sulfotransferases (2001), Drug Metab. Rev., 33, 369-395.
[Sohlenius-Sternbeck 2004] Sohlenius-Sternbeck, A.K.; Orzechowski, A. Characterization of the rates of testosterone metabolism to various products and of glutathione transferase and sulfotransferase activities in rat intestine and comparison to the corresponding hepatic and renal drug-metabolizing enzymes (2004), Chem. Biol. Interact., 148, 49-56.
[Stakhiv 2006] Stakhiv, T.M.; Mesia-Vela, S.; Kauffman, F.C. Phase II antioxidant enzyme activities in brain of male and female ACI rats treated chronically with estradiol (2006), Brain Res., 1104, 80-91.
[Teramoto 2009a] Teramoto, T.; Sakakibara, Y.; Liu, M.C.; Suiko, M.; Kimura, M.; Kakuta, Y. Structural basis for the broad range substrate specificity of a novel mouse cytosolic sulfotransferase--mSULT1D1 (2009), Biochem. Biophys. Res. Commun., 379, 76-80.
[Teramoto 2009b] Teramoto, T.; Sakakibara, Y.; Liu, M.C.; Suiko, M.; Kimura, M.; Kakuta, Y. Snapshot of a Michaelis complex in a sulfuryl transfer reaction: Crystal structure of a mouse sulfotransferase, mSULT1D1, complexed with donor substrate and accepter substrate (2009), Biochem. Biophys. Res. Commun., 383, 83-87.
[Senggunprai 2009] Senggunprai, L.; Yoshinari, K.; Yamazoe, Y. Inhibitory effects of kynurenic acid, a tryptophan metabolite, and its derivatives on cytosolic sulfotransferases (2009), Biochem. J., 422, 455-462.
[Purchartova 2013] Purchartova, K.; Engels, L.; Marhol, P.; Sulc, M.; Kuzma, M.; Slamova, K.; Elling, L.; Kren, V. Enzymatic preparation of silybin phase II metabolites: sulfation using aryl sulfotransferase from rat liver (2013), Appl. Microbiol. Biotechnol., 97, 10391-10398.
[Dammanahalli 2012] Dammanahalli, J.K.; Duffel, M.W. Oxidative modification of rat sulfotransferase 1A1 activity in hepatic tissue slices correlates with effects on the purified enzyme (2012), Drug Metab. Dispos., 40, 298-303.
[Ro 2014] Ro, J.; Kim, H.; Shim, B.; Kim, I.; Kim, J.; Kim, H.; Cho, J.; Khadka, P.; Yun, G.; Park, K.; Park, Y.; Lee, K.; HanI, J.; Lee, J. In vitro metabolic modulation of aryl sulfotransferases by pharmaceutical excipients (2014), Bull. Korean Chem. Soc., 35, 2577-2580.
[Purchartova 2015] Purchartova, K.; Valentova, K.; Pelantova, H.; Marhol, P.; Cvacka, J.; Havlicek, L.; Krenkova, A.; Vavrikova, E.; Biedermann, D.; Chambers, C.; Kren, V. Prokaryotic and eukaryotic aryl sulfotransferases: sulfation of quercetin and its derivatives (2015), ChemCatChem, 7, 3152-3162.
[Asai 2019] Asai, Y.; Sakakibara, Y.; Kondo, M.; Nadai, M.; Katoh, M. Expression and activities of sulfotransferase in rat brain (2019), Xenobiotica, 49, 270-275 .